Grifin (MGI:MGI:1925248)
GO-CAM causal activity model. Organism: Mus musculus.

Annotated activities:
- Grifin has no recorded biological process [GO_REF:0000015]
- Grifin has protein binding; input Cryaa [PMID 19296714]
- Grifin has protein binding; input Grifin [PMID 9786891]